Approaches for xylose-based fatty alcohol production and improvement
Metabolic engineering of Saccharomyces cerevisiae to produce 1-hexadecanol from xylose. Weihua Guo, et al. Microb Cell Fact. 2016;15:24. PMC4736120, F1

Overview of the approaches for xylose-based fatty alcohol production and improvement. a Scheme for the introduction of xylose utilization pathway to a fatty alcohol-producing S. cerevisiae strain. The xylose utilization pathway was constituted with three fungal enzymes, XR, XDH and XKS, from our previous study. This pathway has been confirmed to use xylose as the sole carbon source. The XF3 strain was selected from our previous study in which we over-expressed a bird FAR to produce the 1-hexdecanol and engineered the yeast lipid metabolism to further improve the fatty alcohol production. b Plasmid design for promoter engineering to further improve the xylose-based fatty alcohol production. We designed 27 different plasmids to exhaust all of the combinations of the promoters in front of XR, XDH, and XKS whose strengths were low, medium and high, respectively. The fatty alcohol production and growth behavior were monitored in these 27 recombinant strains

Automatic matches of the figure's words to Homo sapiens gene names (unchecked): FAS, CIT, XDH, MAL
